Chorismate biosynthesis in Persephonella marina (strain DSM 14350 / EX-H1)

Class: Metabolic intermediate biosynthesis

Sub-pathway: chorismate from D-erythrose 4-phosphate and phosphoenolpyruvate
Step 5 of 7: Shikimate kinase, gene aroK (PERMA_1404), UniProt C0QR76, EC 2.7.1.71
  shikimate + ATP = 3-phosphoshikimate + ADP + H(+) [RHEA:13121]
  Cofactors: Mg(2+)
  Location: Cytoplasm
  Evidence for the pathway: by sequence model
Step 6 of 7: 3-phosphoshikimate 1-carboxyvinyltransferase, gene aroA (PERMA_1722), UniProt C0QS40, EC 2.5.1.19
  3-phosphoshikimate + phosphoenolpyruvate => 5-O-(1-carboxyvinyl)-3-phosphoshikimate + phosphate [RHEA:21256]
  Location: Cytoplasm
  Function: Catalyzes the transfer of the enolpyruvyl moiety of phosphoenolpyruvate (PEP) to the 5-hydroxyl of shikimate-3-phosphate (S3P) to produce enolpyruvyl shikimate-3-phosphate and inorganic phosphate.
  Evidence for the pathway: by sequence model
